Transport systems of one family in the Transporter Classification Database (Holins).

Putative holin (DUF745 protein) of 102 aas and 3 TMSs.
  Example: Holin of Salmonella phage SPN1S [Proteobacterial virus]
  Protein: H2D0G3 - Holin - Salmonella phage SPN1S - 3 TMS

Holin of 106 aas and 3 TMSs. Similar to the holins of phage KS5 and AP3 which have been used to combat infection by B. cenocepacia in a Galleria mellonella moth wax model. AP3 treatment of larvae infected with B. cenocepacia revealed an increase (P < 0.0001) in larval survival (Roszniowski et al. 2016).
  Example: Holin of Burkholderia cenocepacia [Proteobacteria]
  Protein: B1JT35 - Putative uncharacterized protein - Burkholderia cenocepacia (strain MC0-3) - 2 TMS

Putative holin of 93 aas and 3 TMSs
  Example: Holin of Enterobacterial phge mEp390 [Proteobacterial virus]
  Protein: K7PKN9 - Putative holin - Enterobacterial phage mEp390 - 3 TMS

Uncharacterized protein of 93 aas and 3 TMSs
  Example: UP of Klebsiella variicola [Proteobacteria]
  Protein: D3RB48 - Uncharacterized protein - Klebsiella variicola (strain At-22) - 3 TMS

Putative holin of 91 aas and 3 TMSs
  Example: Enterbacterial phage PhiP27 [Proteobacterial viru]
  Protein: Q9MBZ4 - Putative holin - Enterobacteria phage phiP27 - 3 TMS

Putative holin of 93 aas and 3 TMSs
  Example: Putative holin of E. coli [Proteobacteria]
  Protein: F4M9F3 - Putative uncharacterized protein - Escherichia coli UMNK88 - 3 TMS

Putative holin of 94 aas and 3 TMSs
  Example: Putative holin of Pseudomonas phage Phi297 [Proteobacterial viru]
  Protein: H2BD74 - Putative uncharacterized protein - Pseudomonas phage phi297 - 3 TMS

Putative holin of 94 aas and 3 TMSs
  Example: Putative holin of Laribacter hongkongensis [Proteobacteria]
  Protein: C1DBL0 - Putative uncharacterized protein - Laribacter hongkongensis (strain HLHK9) - 3 TMS

Putative holin, gp28, of 88 aas and 3 TMSs
  Example: gp28 of Burkholderia phage KS14 [Proteobacterial viru]
  Protein: E5FFI1 - Gp28 - Burkholderia phage KS14 - 3 TMS

Putative holin of 92 aas and 3 TMSs
  Example: Putative holin of Pseudomonas poae [Proteobacteria]
  Protein: M4K1R4 - Uncharacterized protein - Pseudomonas poae RE*1-1-14 - 3 TMS

Putative holin of 85 aas and 3 TMSs
  Example: Putative holin of Acinetobacter baumannii [Proteobacteria]
  Protein: B0VUM9 - Putative phage-related membrane protein - Acinetobacter baumannii (strain SDF) - 3 TMS

Class I holin of 105 aas and 3 TMSs
  Example: Class 1 hoin of Pseudomonas phage AF [Proteobacterial viru]
  Protein: K4PA82 - Putative class I holin - Pseudomonas phage AF - 3 TMS

Substrates: protein polypeptide chain
  Protein: WP_447343090.1

Substrates: protein polypeptide chain
  Protein: WP_247709686.1

Together, these records describe The Putative 3 TMS Holin (3-Hol) Family (TC 1.E.56).